A KEGG ortholog group

Functional classification:
* KEGG Orthology (KO) > Brite Hierarchies > Protein families: genetic information processing > Chaperones and folding catalysts
* Chaperones and folding catalysts > Other chaperones and cochaperones > Others

The ortholog described above: phosducin-like protein
KEGG ortholog K28206
Symbol: PDCL

Genes in model organisms:
* Homo sapiens (human): PDCL2, PDCL, PDCL3
* Mus musculus (house mouse): Pdcl, Pdcl3, Pdcl2
* Drosophila melanogaster (fruit fly): viaf, CG7650
* Caenorhabditis elegans (nematode): mau-8
* Saccharomyces cerevisiae (budding yeast): PLP2
* Arabidopsis thaliana (thale cress): AT5G14240
* Rattus norvegicus (rat): Pdcl3, Pdcl2, Pdcl
* Danio rerio (zebrafish): pdcl, pdcl3
* Schizosaccharomyces pombe (fission yeast): plp2
* Oryza sativa japonica (Japanese rice): 4325346

References:
* Howlett AC et al. Role of molecular chaperones in G protein beta5/regulator of G protein signaling dimer assembly and G protein betagamma dimer specificity. J Biol Chem 284:16386-16399 (2009) doi:10.1074/jbc.M900800200
* Srinivasan S et al. Identification of PDCL3 as a novel chaperone protein involved in the generation of functional VEGF receptor 2. J Biol Chem 288:23171-81 (2013) doi:10.1074/jbc.M113.473173
* Thibault C et al. Cloning and characterization of the rat and human phosducin-like protein genes: structure, expression and chromosomal localization. Biochim Biophys Acta 1444:346-54 (1999) doi:10.1016/s0167-4781(99)00006-8
